2,4,5,2',4',5'-hexachlorobiphenyl (part 10 of 20)
Mus musculus, Comparative Toxicogenomics Database, MeSH C014024

- [2,4,4'-trichlorobiphenyl co-treated with 2,5,2',5'-tetrachlorobiphenyl co-treated with 2,4,5,2',5'-pentachlorobiphenyl co-treated with 2,2',3',4,4',5-hexachlorobiphenyl co-treated with 2,4,5,2',4',5'-hexachlorobiphenyl co-treated with PCB 180] results in decreased expression of KCNK12 mRNA (PMID 25510870)
- [2,4,4'-trichlorobiphenyl co-treated with 2,5,2',5'-tetrachlorobiphenyl co-treated with 2,4,5,2',5'-pentachlorobiphenyl co-treated with 2,2',3',4,4',5-hexachlorobiphenyl co-treated with 2,4,5,2',4',5'-hexachlorobiphenyl co-treated with PCB 180] results in decreased expression of KCNMA1 mRNA (PMID 25510870)
- [2,4,4'-trichlorobiphenyl co-treated with 2,5,2',5'-tetrachlorobiphenyl co-treated with 2,4,5,2',5'-pentachlorobiphenyl co-treated with 2,2',3',4,4',5-hexachlorobiphenyl co-treated with 2,4,5,2',4',5'-hexachlorobiphenyl co-treated with PCB 180] results in decreased expression of KCNMA1 protein (PMID 25510870)
- [2,4,4'-trichlorobiphenyl co-treated with 2,5,2',5'-tetrachlorobiphenyl co-treated with 2,4,5,2',5'-pentachlorobiphenyl co-treated with 2,2',3',4,4',5-hexachlorobiphenyl co-treated with 2,4,5,2',4',5'-hexachlorobiphenyl co-treated with PCB 180] results in decreased expression of KCNMB2 mRNA (PMID 25510870)
- [2,4,4'-trichlorobiphenyl co-treated with 2,5,2',5'-tetrachlorobiphenyl co-treated with 2,4,5,2',5'-pentachlorobiphenyl co-treated with 2,2',3',4,4',5-hexachlorobiphenyl co-treated with 2,4,5,2',4',5'-hexachlorobiphenyl co-treated with PCB 180] results in increased expression of KCNQ2 mRNA (PMID 25510870)
- [2,4,4'-trichlorobiphenyl co-treated with 2,5,2',5'-tetrachlorobiphenyl co-treated with 2,4,5,2',5'-pentachlorobiphenyl co-treated with 2,2',3',4,4',5-hexachlorobiphenyl co-treated with 2,4,5,2',4',5'-hexachlorobiphenyl co-treated with PCB 180] results in increased expression of KCNQ5 mRNA (PMID 25510870)
- [2,4,4'-trichlorobiphenyl co-treated with 2,5,2',5'-tetrachlorobiphenyl co-treated with 2,4,5,2',5'-pentachlorobiphenyl co-treated with 2,2',3',4,4',5-hexachlorobiphenyl co-treated with 2,4,5,2',4',5'-hexachlorobiphenyl co-treated with PCB 180] results in decreased expression of KCTD14 mRNA (PMID 25510870)
- [2,4,4'-trichlorobiphenyl co-treated with 2,5,2',5'-tetrachlorobiphenyl co-treated with 2,4,5,2',5'-pentachlorobiphenyl co-treated with 2,2',3',4,4',5-hexachlorobiphenyl co-treated with 2,4,5,2',4',5'-hexachlorobiphenyl co-treated with PCB 180] results in increased expression of KCTD15 mRNA (PMID 25510870)
- [2,4,4'-trichlorobiphenyl co-treated with 2,5,2',5'-tetrachlorobiphenyl co-treated with 2,4,5,2',5'-pentachlorobiphenyl co-treated with 2,2',3',4,4',5-hexachlorobiphenyl co-treated with 2,4,5,2',4',5'-hexachlorobiphenyl co-treated with PCB 180] results in increased expression of KDM5B mRNA (PMID 25510870)
- [2,4,4'-trichlorobiphenyl co-treated with 2,5,2',5'-tetrachlorobiphenyl co-treated with 2,4,5,2',5'-pentachlorobiphenyl co-treated with 2,2',3',4,4',5-hexachlorobiphenyl co-treated with 2,4,5,2',4',5'-hexachlorobiphenyl co-treated with PCB 180] results in increased expression of KDM6B mRNA (PMID 25510870)
- [2,4,4'-trichlorobiphenyl co-treated with 2,5,2',5'-tetrachlorobiphenyl co-treated with 2,4,5,2',5'-pentachlorobiphenyl co-treated with 2,2',3',4,4',5-hexachlorobiphenyl co-treated with 2,4,5,2',4',5'-hexachlorobiphenyl co-treated with PCB 180] results in increased expression of KDR mRNA (PMID 25510870)
- [2,4,4'-trichlorobiphenyl co-treated with 2,5,2',5'-tetrachlorobiphenyl co-treated with 2,4,5,2',5'-pentachlorobiphenyl co-treated with 2,2',3',4,4',5-hexachlorobiphenyl co-treated with 2,4,5,2',4',5'-hexachlorobiphenyl co-treated with PCB 180] results in increased expression of KEL mRNA (PMID 25510870)
- [2,4,4'-trichlorobiphenyl co-treated with 2,5,2',5'-tetrachlorobiphenyl co-treated with 2,4,5,2',5'-pentachlorobiphenyl co-treated with 2,2',3',4,4',5-hexachlorobiphenyl co-treated with 2,4,5,2',4',5'-hexachlorobiphenyl co-treated with PCB 180] results in increased expression of KIF15 mRNA (PMID 25510870)
- [2,4,4'-trichlorobiphenyl co-treated with 2,5,2',5'-tetrachlorobiphenyl co-treated with 2,4,5,2',5'-pentachlorobiphenyl co-treated with 2,2',3',4,4',5-hexachlorobiphenyl co-treated with 2,4,5,2',4',5'-hexachlorobiphenyl co-treated with PCB 180] results in decreased expression of KIF17 mRNA (PMID 25510870)
- [2,4,4'-trichlorobiphenyl co-treated with 2,5,2',5'-tetrachlorobiphenyl co-treated with 2,4,5,2',5'-pentachlorobiphenyl co-treated with 2,2',3',4,4',5-hexachlorobiphenyl co-treated with 2,4,5,2',4',5'-hexachlorobiphenyl co-treated with PCB 180] results in increased expression of KIF18A mRNA (PMID 25510870)
- [2,4,4'-trichlorobiphenyl co-treated with 2,5,2',5'-tetrachlorobiphenyl co-treated with 2,4,5,2',5'-pentachlorobiphenyl co-treated with 2,2',3',4,4',5-hexachlorobiphenyl co-treated with 2,4,5,2',4',5'-hexachlorobiphenyl co-treated with PCB 180] results in increased expression of KIF18B mRNA (PMID 25510870)
- [2,4,4'-trichlorobiphenyl co-treated with 2,5,2',5'-tetrachlorobiphenyl co-treated with 2,4,5,2',5'-pentachlorobiphenyl co-treated with 2,2',3',4,4',5-hexachlorobiphenyl co-treated with 2,4,5,2',4',5'-hexachlorobiphenyl co-treated with PCB 180] results in increased expression of KIF1B mRNA (PMID 25510870)
- [2,4,4'-trichlorobiphenyl co-treated with 2,5,2',5'-tetrachlorobiphenyl co-treated with 2,4,5,2',5'-pentachlorobiphenyl co-treated with 2,2',3',4,4',5-hexachlorobiphenyl co-treated with 2,4,5,2',4',5'-hexachlorobiphenyl co-treated with PCB 180] results in increased expression of KIF20A mRNA (PMID 25510870)
- [2,4,4'-trichlorobiphenyl co-treated with 2,5,2',5'-tetrachlorobiphenyl co-treated with 2,4,5,2',5'-pentachlorobiphenyl co-treated with 2,2',3',4,4',5-hexachlorobiphenyl co-treated with 2,4,5,2',4',5'-hexachlorobiphenyl co-treated with PCB 180] results in increased expression of KIF20B mRNA (PMID 25510870)
- [2,4,4'-trichlorobiphenyl co-treated with 2,5,2',5'-tetrachlorobiphenyl co-treated with 2,4,5,2',5'-pentachlorobiphenyl co-treated with 2,2',3',4,4',5-hexachlorobiphenyl co-treated with 2,4,5,2',4',5'-hexachlorobiphenyl co-treated with PCB 180] results in increased expression of KIF21B mRNA (PMID 25510870)
- [2,4,4'-trichlorobiphenyl co-treated with 2,5,2',5'-tetrachlorobiphenyl co-treated with 2,4,5,2',5'-pentachlorobiphenyl co-treated with 2,2',3',4,4',5-hexachlorobiphenyl co-treated with 2,4,5,2',4',5'-hexachlorobiphenyl co-treated with PCB 180] results in increased expression of KIF23 mRNA (PMID 25510870)
- [2,4,4'-trichlorobiphenyl co-treated with 2,5,2',5'-tetrachlorobiphenyl co-treated with 2,4,5,2',5'-pentachlorobiphenyl co-treated with 2,2',3',4,4',5-hexachlorobiphenyl co-treated with 2,4,5,2',4',5'-hexachlorobiphenyl co-treated with PCB 180] results in decreased expression of KIF26B mRNA (PMID 25510870)
- [2,4,4'-trichlorobiphenyl co-treated with 2,5,2',5'-tetrachlorobiphenyl co-treated with 2,4,5,2',5'-pentachlorobiphenyl co-treated with 2,2',3',4,4',5-hexachlorobiphenyl co-treated with 2,4,5,2',4',5'-hexachlorobiphenyl co-treated with PCB 180] results in increased expression of KIF2C mRNA (PMID 25510870)
- [2,4,4'-trichlorobiphenyl co-treated with 2,5,2',5'-tetrachlorobiphenyl co-treated with 2,4,5,2',5'-pentachlorobiphenyl co-treated with 2,2',3',4,4',5-hexachlorobiphenyl co-treated with 2,4,5,2',4',5'-hexachlorobiphenyl co-treated with PCB 180] results in increased expression of KIF4 mRNA (PMID 25510870)
- [2,4,4'-trichlorobiphenyl co-treated with 2,5,2',5'-tetrachlorobiphenyl co-treated with 2,4,5,2',5'-pentachlorobiphenyl co-treated with 2,2',3',4,4',5-hexachlorobiphenyl co-treated with 2,4,5,2',4',5'-hexachlorobiphenyl co-treated with PCB 180] results in increased expression of KIF5A mRNA (PMID 25510870)
- [2,4,4'-trichlorobiphenyl co-treated with 2,5,2',5'-tetrachlorobiphenyl co-treated with 2,4,5,2',5'-pentachlorobiphenyl co-treated with 2,2',3',4,4',5-hexachlorobiphenyl co-treated with 2,4,5,2',4',5'-hexachlorobiphenyl co-treated with PCB 180] results in increased expression of KIFC1 mRNA (PMID 25510870)
- [2,4,4'-trichlorobiphenyl co-treated with 2,5,2',5'-tetrachlorobiphenyl co-treated with 2,4,5,2',5'-pentachlorobiphenyl co-treated with 2,2',3',4,4',5-hexachlorobiphenyl co-treated with 2,4,5,2',4',5'-hexachlorobiphenyl co-treated with PCB 180] results in increased expression of KIFC5B mRNA (PMID 25510870)
- [2,4,4'-trichlorobiphenyl co-treated with 2,5,2',5'-tetrachlorobiphenyl co-treated with 2,4,5,2',5'-pentachlorobiphenyl co-treated with 2,2',3',4,4',5-hexachlorobiphenyl co-treated with 2,4,5,2',4',5'-hexachlorobiphenyl co-treated with PCB 180] results in increased expression of KIN mRNA (PMID 25510870)
- [2,4,4'-trichlorobiphenyl co-treated with 2,5,2',5'-tetrachlorobiphenyl co-treated with 2,4,5,2',5'-pentachlorobiphenyl co-treated with 2,2',3',4,4',5-hexachlorobiphenyl co-treated with 2,4,5,2',4',5'-hexachlorobiphenyl co-treated with PCB 180] results in increased expression of KIRREL1 mRNA (PMID 25510870)
- [2,4,4'-trichlorobiphenyl co-treated with 2,5,2',5'-tetrachlorobiphenyl co-treated with 2,4,5,2',5'-pentachlorobiphenyl co-treated with 2,2',3',4,4',5-hexachlorobiphenyl co-treated with 2,4,5,2',4',5'-hexachlorobiphenyl co-treated with PCB 180] results in decreased expression of KISS1 mRNA (PMID 25510870)
- [NR1I2 protein affects the susceptibility to 2,4,5,2',4',5'-hexachlorobiphenyl] which affects the expression of KLF1 mRNA (PMID 32352317)
- [2,4,4'-trichlorobiphenyl co-treated with 2,5,2',5'-tetrachlorobiphenyl co-treated with 2,4,5,2',5'-pentachlorobiphenyl co-treated with 2,2',3',4,4',5-hexachlorobiphenyl co-treated with 2,4,5,2',4',5'-hexachlorobiphenyl co-treated with PCB 180] results in increased expression of KLF11 mRNA (PMID 25510870)
- [2,4,4'-trichlorobiphenyl co-treated with 2,5,2',5'-tetrachlorobiphenyl co-treated with 2,4,5,2',5'-pentachlorobiphenyl co-treated with 2,2',3',4,4',5-hexachlorobiphenyl co-treated with 2,4,5,2',4',5'-hexachlorobiphenyl co-treated with PCB 180] results in increased expression of KLF12 mRNA (PMID 25510870)
- [2,4,4'-trichlorobiphenyl co-treated with 2,5,2',5'-tetrachlorobiphenyl co-treated with 2,4,5,2',5'-pentachlorobiphenyl co-treated with 2,2',3',4,4',5-hexachlorobiphenyl co-treated with 2,4,5,2',4',5'-hexachlorobiphenyl co-treated with PCB 180] results in increased expression of KLRA15 mRNA (PMID 25510870)
- [2,4,4'-trichlorobiphenyl co-treated with 2,5,2',5'-tetrachlorobiphenyl co-treated with 2,4,5,2',5'-pentachlorobiphenyl co-treated with 2,2',3',4,4',5-hexachlorobiphenyl co-treated with 2,4,5,2',4',5'-hexachlorobiphenyl co-treated with PCB 180] results in increased expression of KLRA16 mRNA (PMID 25510870)
- [2,4,4'-trichlorobiphenyl co-treated with 2,5,2',5'-tetrachlorobiphenyl co-treated with 2,4,5,2',5'-pentachlorobiphenyl co-treated with 2,2',3',4,4',5-hexachlorobiphenyl co-treated with 2,4,5,2',4',5'-hexachlorobiphenyl co-treated with PCB 180] results in increased expression of KLRA22 mRNA (PMID 25510870)
- [2,4,4'-trichlorobiphenyl co-treated with 2,5,2',5'-tetrachlorobiphenyl co-treated with 2,4,5,2',5'-pentachlorobiphenyl co-treated with 2,2',3',4,4',5-hexachlorobiphenyl co-treated with 2,4,5,2',4',5'-hexachlorobiphenyl co-treated with PCB 180] results in increased expression of KLRA23 mRNA (PMID 25510870)
- [2,4,4'-trichlorobiphenyl co-treated with 2,5,2',5'-tetrachlorobiphenyl co-treated with 2,4,5,2',5'-pentachlorobiphenyl co-treated with 2,2',3',4,4',5-hexachlorobiphenyl co-treated with 2,4,5,2',4',5'-hexachlorobiphenyl co-treated with PCB 180] results in increased expression of KLRA7 mRNA (PMID 25510870)
- [2,4,4'-trichlorobiphenyl co-treated with 2,5,2',5'-tetrachlorobiphenyl co-treated with 2,4,5,2',5'-pentachlorobiphenyl co-treated with 2,2',3',4,4',5-hexachlorobiphenyl co-treated with 2,4,5,2',4',5'-hexachlorobiphenyl co-treated with PCB 180] results in decreased expression of KNDC1 mRNA (PMID 25510870)
- [2,4,4'-trichlorobiphenyl co-treated with 2,5,2',5'-tetrachlorobiphenyl co-treated with 2,4,5,2',5'-pentachlorobiphenyl co-treated with 2,2',3',4,4',5-hexachlorobiphenyl co-treated with 2,4,5,2',4',5'-hexachlorobiphenyl co-treated with PCB 180] results in increased expression of KNSTRN mRNA (PMID 25510870)
- [2,4,4'-trichlorobiphenyl co-treated with 2,5,2',5'-tetrachlorobiphenyl co-treated with 2,4,5,2',5'-pentachlorobiphenyl co-treated with 2,2',3',4,4',5-hexachlorobiphenyl co-treated with 2,4,5,2',4',5'-hexachlorobiphenyl co-treated with PCB 180] results in increased expression of KNTC1 mRNA (PMID 25510870)
- [2,4,4'-trichlorobiphenyl co-treated with 2,5,2',5'-tetrachlorobiphenyl co-treated with 2,4,5,2',5'-pentachlorobiphenyl co-treated with 2,2',3',4,4',5-hexachlorobiphenyl co-treated with 2,4,5,2',4',5'-hexachlorobiphenyl co-treated with PCB 180] results in increased expression of KPNA2 mRNA (PMID 25510870)
- [2,4,4'-trichlorobiphenyl co-treated with 2,5,2',5'-tetrachlorobiphenyl co-treated with 2,4,5,2',5'-pentachlorobiphenyl co-treated with 2,2',3',4,4',5-hexachlorobiphenyl co-treated with 2,4,5,2',4',5'-hexachlorobiphenyl co-treated with PCB 180] results in decreased expression of KRT71 mRNA (PMID 25510870)
- [2,4,4'-trichlorobiphenyl co-treated with 2,5,2',5'-tetrachlorobiphenyl co-treated with 2,4,5,2',5'-pentachlorobiphenyl co-treated with 2,2',3',4,4',5-hexachlorobiphenyl co-treated with 2,4,5,2',4',5'-hexachlorobiphenyl co-treated with PCB 180] results in decreased expression of KRT78 mRNA (PMID 25510870)
- [2,4,4'-trichlorobiphenyl co-treated with 2,5,2',5'-tetrachlorobiphenyl co-treated with 2,4,5,2',5'-pentachlorobiphenyl co-treated with 2,2',3',4,4',5-hexachlorobiphenyl co-treated with 2,4,5,2',4',5'-hexachlorobiphenyl co-treated with PCB 180] results in decreased expression of KRT85 mRNA (PMID 25510870)
- [2,4,4'-trichlorobiphenyl co-treated with 2,5,2',5'-tetrachlorobiphenyl co-treated with 2,4,5,2',5'-pentachlorobiphenyl co-treated with 2,2',3',4,4',5-hexachlorobiphenyl co-treated with 2,4,5,2',4',5'-hexachlorobiphenyl co-treated with PCB 180] results in decreased expression of KRTAP19-4 mRNA (PMID 25510870)
- [2,4,4'-trichlorobiphenyl co-treated with 2,5,2',5'-tetrachlorobiphenyl co-treated with 2,4,5,2',5'-pentachlorobiphenyl co-treated with 2,2',3',4,4',5-hexachlorobiphenyl co-treated with 2,4,5,2',4',5'-hexachlorobiphenyl co-treated with PCB 180] results in decreased expression of KSR2 mRNA (PMID 25510870)
- [2,4,4'-trichlorobiphenyl co-treated with 2,5,2',5'-tetrachlorobiphenyl co-treated with 2,4,5,2',5'-pentachlorobiphenyl co-treated with 2,2',3',4,4',5-hexachlorobiphenyl co-treated with 2,4,5,2',4',5'-hexachlorobiphenyl co-treated with PCB 180] results in increased expression of L1TD1 mRNA (PMID 25510870)
- [2,4,4'-trichlorobiphenyl co-treated with 2,5,2',5'-tetrachlorobiphenyl co-treated with 2,4,5,2',5'-pentachlorobiphenyl co-treated with 2,2',3',4,4',5-hexachlorobiphenyl co-treated with 2,4,5,2',4',5'-hexachlorobiphenyl co-treated with PCB 180] results in increased expression of L3MBTL4 mRNA (PMID 25510870)
- [2,4,4'-trichlorobiphenyl co-treated with 2,5,2',5'-tetrachlorobiphenyl co-treated with 2,4,5,2',5'-pentachlorobiphenyl co-treated with 2,2',3',4,4',5-hexachlorobiphenyl co-treated with 2,4,5,2',4',5'-hexachlorobiphenyl co-treated with PCB 180] results in decreased expression of LANCL3 mRNA (PMID 25510870)
- [2,4,4'-trichlorobiphenyl co-treated with 2,5,2',5'-tetrachlorobiphenyl co-treated with 2,4,5,2',5'-pentachlorobiphenyl co-treated with 2,2',3',4,4',5-hexachlorobiphenyl co-treated with 2,4,5,2',4',5'-hexachlorobiphenyl co-treated with PCB 180] results in increased expression of LARP7 mRNA (PMID 25510870)
- [2,4,4'-trichlorobiphenyl co-treated with 2,5,2',5'-tetrachlorobiphenyl co-treated with 2,4,5,2',5'-pentachlorobiphenyl co-treated with 2,2',3',4,4',5-hexachlorobiphenyl co-treated with 2,4,5,2',4',5'-hexachlorobiphenyl co-treated with PCB 180] results in increased expression of LBR mRNA (PMID 25510870)
- [2,4,4'-trichlorobiphenyl co-treated with 2,5,2',5'-tetrachlorobiphenyl co-treated with 2,4,5,2',5'-pentachlorobiphenyl co-treated with 2,2',3',4,4',5-hexachlorobiphenyl co-treated with 2,4,5,2',4',5'-hexachlorobiphenyl co-treated with PCB 180] results in increased expression of LCA5 mRNA (PMID 25510870)
- [2,4,4'-trichlorobiphenyl co-treated with 2,5,2',5'-tetrachlorobiphenyl co-treated with 2,4,5,2',5'-pentachlorobiphenyl co-treated with 2,2',3',4,4',5-hexachlorobiphenyl co-treated with 2,4,5,2',4',5'-hexachlorobiphenyl co-treated with PCB 180] results in decreased expression of LCE1L mRNA (PMID 25510870)
- [2,4,4'-trichlorobiphenyl co-treated with 2,5,2',5'-tetrachlorobiphenyl co-treated with 2,4,5,2',5'-pentachlorobiphenyl co-treated with 2,2',3',4,4',5-hexachlorobiphenyl co-treated with 2,4,5,2',4',5'-hexachlorobiphenyl co-treated with PCB 180] results in decreased expression of LCN12 mRNA (PMID 25510870)
- [2,4,4'-trichlorobiphenyl co-treated with 2,5,2',5'-tetrachlorobiphenyl co-treated with 2,4,5,2',5'-pentachlorobiphenyl co-treated with 2,2',3',4,4',5-hexachlorobiphenyl co-treated with 2,4,5,2',4',5'-hexachlorobiphenyl co-treated with PCB 180] results in decreased expression of LDB3 mRNA (PMID 25510870)
- [2,4,5,2',4',5'-hexachlorobiphenyl co-treated with Diethylnitrosamine] results in increased expression of LDHD protein (PMID 23457121)
- [Tetrachlorodibenzodioxin co-treated with 2,4,5,2',4',5'-hexachlorobiphenyl co-treated with Diethylhexyl Phthalate co-treated with bisphenol A] results in increased expression of LDLRAD3 mRNA (PMID 28433925)
- [2,4,4'-trichlorobiphenyl co-treated with 2,5,2',5'-tetrachlorobiphenyl co-treated with 2,4,5,2',5'-pentachlorobiphenyl co-treated with 2,2',3',4,4',5-hexachlorobiphenyl co-treated with 2,4,5,2',4',5'-hexachlorobiphenyl co-treated with PCB 180] results in increased expression of LEF1 mRNA (PMID 25510870)
- [2,4,5,2',4',5'-hexachlorobiphenyl co-treated with PCB 180] results in increased expression of LEP mRNA (PMID 24978599)
- 2,4,5,2',4',5'-hexachlorobiphenyl promotes the reaction [Dietary Fats results in increased expression of LEP protein] (PMID 23618531)
- [2,4,5,2',5'-pentachlorobiphenyl co-treated with 2,4,5,2',4',5'-hexachlorobiphenyl co-treated with PCB 180] results in increased expression of LEP mRNA (PMID 24978599)
- [2,4,5,2',5'-pentachlorobiphenyl co-treated with 2,4,5,2',4',5'-hexachlorobiphenyl] results in increased expression of LEP mRNA (PMID 24978599)
- [Tetrachlorodibenzodioxin co-treated with 2,4,5,2',4',5'-hexachlorobiphenyl co-treated with Diethylhexyl Phthalate co-treated with bisphenol A] results in decreased expression of LEP mRNA (PMID 32784060)
- [Tetrachlorodibenzodioxin co-treated with 2,4,5,2',4',5'-hexachlorobiphenyl co-treated with Diethylhexyl Phthalate co-treated with bisphenol A] results in decreased expression of LEP protein (PMID 32784060)
- [Tetrachlorodibenzodioxin co-treated with 2,4,5,2',4',5'-hexachlorobiphenyl co-treated with Diethylhexyl Phthalate co-treated with bisphenol A] results in increased secretion of LEP protein (PMID 29175711)
- [2,4,4'-trichlorobiphenyl co-treated with 2,5,2',5'-tetrachlorobiphenyl co-treated with 2,4,5,2',5'-pentachlorobiphenyl co-treated with 2,2',3',4,4',5-hexachlorobiphenyl co-treated with 2,4,5,2',4',5'-hexachlorobiphenyl co-treated with PCB 180] results in decreased expression of LEPR mRNA (PMID 25510870)
- [2,4,5,2',4',5'-hexachlorobiphenyl co-treated with PCB 180] results in decreased expression of LEPR mRNA (PMID 24978599)
- [2,4,5,2',5'-pentachlorobiphenyl co-treated with 2,4,5,2',4',5'-hexachlorobiphenyl co-treated with PCB 180] results in decreased expression of LEPR mRNA (PMID 24978599)
- [2,4,5,2',5'-pentachlorobiphenyl co-treated with 2,4,5,2',4',5'-hexachlorobiphenyl] results in decreased expression of LEPR mRNA (PMID 24978599)
- [2,4,4'-trichlorobiphenyl co-treated with 2,5,2',5'-tetrachlorobiphenyl co-treated with 2,4,5,2',5'-pentachlorobiphenyl co-treated with 2,2',3',4,4',5-hexachlorobiphenyl co-treated with 2,4,5,2',4',5'-hexachlorobiphenyl co-treated with PCB 180] results in decreased expression of LGR6 mRNA (PMID 25510870)
- [2,4,4'-trichlorobiphenyl co-treated with 2,5,2',5'-tetrachlorobiphenyl co-treated with 2,4,5,2',5'-pentachlorobiphenyl co-treated with 2,2',3',4,4',5-hexachlorobiphenyl co-treated with 2,4,5,2',4',5'-hexachlorobiphenyl co-treated with PCB 180] results in increased expression of LHX1 mRNA (PMID 25510870)
- [2,4,4'-trichlorobiphenyl co-treated with 2,5,2',5'-tetrachlorobiphenyl co-treated with 2,4,5,2',5'-pentachlorobiphenyl co-treated with 2,2',3',4,4',5-hexachlorobiphenyl co-treated with 2,4,5,2',4',5'-hexachlorobiphenyl co-treated with PCB 180] results in increased expression of LIAS mRNA (PMID 25510870)
- [2,4,4'-trichlorobiphenyl co-treated with 2,5,2',5'-tetrachlorobiphenyl co-treated with 2,4,5,2',5'-pentachlorobiphenyl co-treated with 2,2',3',4,4',5-hexachlorobiphenyl co-treated with 2,4,5,2',4',5'-hexachlorobiphenyl co-treated with PCB 180] results in increased expression of LILRA6 mRNA (PMID 25510870)
- [2,4,4'-trichlorobiphenyl co-treated with 2,5,2',5'-tetrachlorobiphenyl co-treated with 2,4,5,2',5'-pentachlorobiphenyl co-treated with 2,2',3',4,4',5-hexachlorobiphenyl co-treated with 2,4,5,2',4',5'-hexachlorobiphenyl co-treated with PCB 180] results in decreased expression of LIN7A mRNA (PMID 25510870)
- [2,4,4'-trichlorobiphenyl co-treated with 2,5,2',5'-tetrachlorobiphenyl co-treated with 2,4,5,2',5'-pentachlorobiphenyl co-treated with 2,2',3',4,4',5-hexachlorobiphenyl co-treated with 2,4,5,2',4',5'-hexachlorobiphenyl co-treated with PCB 180] results in decreased expression of LIN7B mRNA (PMID 25510870)
- [Tetrachlorodibenzodioxin co-treated with 2,4,5,2',4',5'-hexachlorobiphenyl co-treated with Diethylhexyl Phthalate co-treated with bisphenol A] results in decreased expression of LIPA mRNA (PMID 28433925)
- [Tetrachlorodibenzodioxin co-treated with 2,4,5,2',4',5'-hexachlorobiphenyl co-treated with Diethylhexyl Phthalate co-treated with bisphenol A] results in decreased expression of LIPC mRNA (PMID 28433925)
- [bisphenol A co-treated with Diethylhexyl Phthalate co-treated with Tetrachlorodibenzodioxin co-treated with 2,4,5,2',4',5'-hexachlorobiphenyl] results in increased expression of LIPE mRNA (PMID 30722647)
- [Dietary Fats co-treated with Dietary Sucrose] promotes the reaction [[bisphenol A co-treated with Diethylhexyl Phthalate co-treated with Tetrachlorodibenzodioxin co-treated with 2,4,5,2',4',5'-hexachlorobiphenyl] results in increased expression of LIPE mRNA] (PMID 30722647)
- [2,4,4'-trichlorobiphenyl co-treated with 2,5,2',5'-tetrachlorobiphenyl co-treated with 2,4,5,2',5'-pentachlorobiphenyl co-treated with 2,2',3',4,4',5-hexachlorobiphenyl co-treated with 2,4,5,2',4',5'-hexachlorobiphenyl co-treated with PCB 180] results in decreased expression of LMBRD2 mRNA (PMID 25510870)
- [2,4,4'-trichlorobiphenyl co-treated with 2,5,2',5'-tetrachlorobiphenyl co-treated with 2,4,5,2',5'-pentachlorobiphenyl co-treated with 2,2',3',4,4',5-hexachlorobiphenyl co-treated with 2,4,5,2',4',5'-hexachlorobiphenyl co-treated with PCB 180] results in increased expression of LMNB1 mRNA (PMID 25510870)
- [2,4,4'-trichlorobiphenyl co-treated with 2,5,2',5'-tetrachlorobiphenyl co-treated with 2,4,5,2',5'-pentachlorobiphenyl co-treated with 2,2',3',4,4',5-hexachlorobiphenyl co-treated with 2,4,5,2',4',5'-hexachlorobiphenyl co-treated with PCB 180] results in decreased expression of LMNTD2 mRNA (PMID 25510870)
- [2,4,4'-trichlorobiphenyl co-treated with 2,5,2',5'-tetrachlorobiphenyl co-treated with 2,4,5,2',5'-pentachlorobiphenyl co-treated with 2,2',3',4,4',5-hexachlorobiphenyl co-treated with 2,4,5,2',4',5'-hexachlorobiphenyl co-treated with PCB 180] results in decreased expression of LOXHD1 mRNA (PMID 25510870)
- [2,4,4'-trichlorobiphenyl co-treated with 2,5,2',5'-tetrachlorobiphenyl co-treated with 2,4,5,2',5'-pentachlorobiphenyl co-treated with 2,2',3',4,4',5-hexachlorobiphenyl co-treated with 2,4,5,2',4',5'-hexachlorobiphenyl co-treated with PCB 180] results in increased expression of LPAR2 mRNA (PMID 25510870)
- [Tetrachlorodibenzodioxin co-treated with 2,4,5,2',4',5'-hexachlorobiphenyl co-treated with Diethylhexyl Phthalate co-treated with bisphenol A] results in increased expression of LPGAT1 mRNA (PMID 28433925)
- [Tetrachlorodibenzodioxin co-treated with 2,4,5,2',4',5'-hexachlorobiphenyl co-treated with Diethylhexyl Phthalate co-treated with bisphenol A] results in increased expression of LPIN1 mRNA (PMID 28433925)
- [Tetrachlorodibenzodioxin co-treated with 2,4,5,2',4',5'-hexachlorobiphenyl co-treated with Diethylhexyl Phthalate co-treated with bisphenol A] results in increased expression of LPIN2 mRNA (PMID 28433925)
- [Tetrachlorodibenzodioxin co-treated with 2,4,5,2',4',5'-hexachlorobiphenyl co-treated with Diethylhexyl Phthalate co-treated with bisphenol A] results in decreased expression of LPIN3 mRNA (PMID 28433925)
- [Dietary Sucrose co-treated with Dietary Fats co-treated with bisphenol A co-treated with Diethylhexyl Phthalate co-treated with Tetrachlorodibenzodioxin co-treated with 2,4,5,2',4',5'-hexachlorobiphenyl] results in increased expression of LPL mRNA (PMID 30722647)
- [2,4,4'-trichlorobiphenyl co-treated with 2,5,2',5'-tetrachlorobiphenyl co-treated with 2,4,5,2',5'-pentachlorobiphenyl co-treated with 2,2',3',4,4',5-hexachlorobiphenyl co-treated with 2,4,5,2',4',5'-hexachlorobiphenyl co-treated with PCB 180] affects the expression of LRBA mRNA (PMID 25510870)
- [Tetrachlorodibenzodioxin co-treated with 2,4,5,2',4',5'-hexachlorobiphenyl co-treated with Diethylhexyl Phthalate co-treated with bisphenol A] results in increased expression of LRP4 mRNA (PMID 28433925)
- [2,4,4'-trichlorobiphenyl co-treated with 2,5,2',5'-tetrachlorobiphenyl co-treated with 2,4,5,2',5'-pentachlorobiphenyl co-treated with 2,2',3',4,4',5-hexachlorobiphenyl co-treated with 2,4,5,2',4',5'-hexachlorobiphenyl co-treated with PCB 180] results in decreased expression of LRRC26 mRNA (PMID 25510870)
- [2,4,4'-trichlorobiphenyl co-treated with 2,5,2',5'-tetrachlorobiphenyl co-treated with 2,4,5,2',5'-pentachlorobiphenyl co-treated with 2,2',3',4,4',5-hexachlorobiphenyl co-treated with 2,4,5,2',4',5'-hexachlorobiphenyl co-treated with PCB 180] results in decreased expression of LRRC34 mRNA (PMID 25510870)
- [2,4,4'-trichlorobiphenyl co-treated with 2,5,2',5'-tetrachlorobiphenyl co-treated with 2,4,5,2',5'-pentachlorobiphenyl co-treated with 2,2',3',4,4',5-hexachlorobiphenyl co-treated with 2,4,5,2',4',5'-hexachlorobiphenyl co-treated with PCB 180] results in decreased expression of LRRC37A mRNA (PMID 25510870)
- [2,4,4'-trichlorobiphenyl co-treated with 2,5,2',5'-tetrachlorobiphenyl co-treated with 2,4,5,2',5'-pentachlorobiphenyl co-treated with 2,2',3',4,4',5-hexachlorobiphenyl co-treated with 2,4,5,2',4',5'-hexachlorobiphenyl co-treated with PCB 180] results in increased expression of LRRC55 mRNA (PMID 25510870)
- [2,4,4'-trichlorobiphenyl co-treated with 2,5,2',5'-tetrachlorobiphenyl co-treated with 2,4,5,2',5'-pentachlorobiphenyl co-treated with 2,2',3',4,4',5-hexachlorobiphenyl co-treated with 2,4,5,2',4',5'-hexachlorobiphenyl co-treated with PCB 180] results in increased expression of LRRC72 mRNA (PMID 25510870)
- [2,4,4'-trichlorobiphenyl co-treated with 2,5,2',5'-tetrachlorobiphenyl co-treated with 2,4,5,2',5'-pentachlorobiphenyl co-treated with 2,2',3',4,4',5-hexachlorobiphenyl co-treated with 2,4,5,2',4',5'-hexachlorobiphenyl co-treated with PCB 180] results in increased expression of LRRN3 mRNA (PMID 25510870)
- [2,4,4'-trichlorobiphenyl co-treated with 2,5,2',5'-tetrachlorobiphenyl co-treated with 2,4,5,2',5'-pentachlorobiphenyl co-treated with 2,2',3',4,4',5-hexachlorobiphenyl co-treated with 2,4,5,2',4',5'-hexachlorobiphenyl co-treated with PCB 180] results in decreased expression of LRRTM3 mRNA (PMID 25510870)
- [Tetrachlorodibenzodioxin co-treated with 2,4,5,2',4',5'-hexachlorobiphenyl co-treated with Diethylhexyl Phthalate co-treated with bisphenol A] results in decreased expression of LSS mRNA (PMID 28433925)
- [2,4,4'-trichlorobiphenyl co-treated with 2,5,2',5'-tetrachlorobiphenyl co-treated with 2,4,5,2',5'-pentachlorobiphenyl co-treated with 2,2',3',4,4',5-hexachlorobiphenyl co-treated with 2,4,5,2',4',5'-hexachlorobiphenyl co-treated with PCB 180] results in decreased expression of LTA mRNA (PMID 25510870)
- [2,4,4'-trichlorobiphenyl co-treated with 2,5,2',5'-tetrachlorobiphenyl co-treated with 2,4,5,2',5'-pentachlorobiphenyl co-treated with 2,2',3',4,4',5-hexachlorobiphenyl co-treated with 2,4,5,2',4',5'-hexachlorobiphenyl co-treated with PCB 180] results in increased expression of LTN1 mRNA (PMID 25510870)
- [2,4,4'-trichlorobiphenyl co-treated with 2,5,2',5'-tetrachlorobiphenyl co-treated with 2,4,5,2',5'-pentachlorobiphenyl co-treated with 2,2',3',4,4',5-hexachlorobiphenyl co-treated with 2,4,5,2',4',5'-hexachlorobiphenyl co-treated with PCB 180] results in decreased expression of LURAP1 mRNA (PMID 25510870)
- [2,4,4'-trichlorobiphenyl co-treated with 2,5,2',5'-tetrachlorobiphenyl co-treated with 2,4,5,2',5'-pentachlorobiphenyl co-treated with 2,2',3',4,4',5-hexachlorobiphenyl co-treated with 2,4,5,2',4',5'-hexachlorobiphenyl co-treated with PCB 180] results in increased expression of LURAP1L mRNA (PMID 25510870)
- [2,4,4'-trichlorobiphenyl co-treated with 2,5,2',5'-tetrachlorobiphenyl co-treated with 2,4,5,2',5'-pentachlorobiphenyl co-treated with 2,2',3',4,4',5-hexachlorobiphenyl co-treated with 2,4,5,2',4',5'-hexachlorobiphenyl co-treated with PCB 180] results in decreased expression of LYNX1 mRNA (PMID 25510870)
- [2,4,4'-trichlorobiphenyl co-treated with 2,5,2',5'-tetrachlorobiphenyl co-treated with 2,4,5,2',5'-pentachlorobiphenyl co-treated with 2,2',3',4,4',5-hexachlorobiphenyl co-treated with 2,4,5,2',4',5'-hexachlorobiphenyl co-treated with PCB 180] results in decreased expression of LYPD1 mRNA (PMID 25510870)
